flexixanthin biosynthesis

Organisms with evidence: Rubrivivax gelatinosus, Picosynechococcus sp. PCC 7002, Algoriphagus sp. KK10202C
Source: MetaCyc
The source copy stores no step order; order and directions below are inferred from shared metabolites.

Reactions in order:
1. all-trans-lycopene + H2O => rhodopin (EC 4.2.1.131; RXN-10643)
   enzyme: all-trans-lycopene hydratase [Rubrivivax gelatinosus], encoded by crtC (P95619)
   enzyme: lycopene-1',2'-hydratase [Synechococcus sp. PCC 7002], encoded by cruF (B1XHV0)
2. rhodopin + an oxidized unknown electron carrier => 3,4-didehydrorhodopin + a reduced unknown electron carrier (EC 1.3.99.27; RXN-11647)
   enzyme: 1-hydroxylycopene 3,4-desaturase [Rubrivivax gelatinosus], encoded by crtD (P95618)
3. 3,4-didehydrorhodopin => myxocoxanthin (EC 5.5.1.19; RXN-19178)
   enzyme: 3,4-didehydrorhodopin β-cyclase [Algoriphagus sp. KK10202C], encoded by crtYcd (Q15I92)
4. myxocoxanthin + 2 reduced unknown electron carrier + 2 oxygen => deoxyflexixanthin + 2 oxidized unknown electron carrier + 3 H2O (EC 1.14.99.63; RXN-19179)
   enzyme: myxocoxanthin ketolase [Algoriphagus sp. KK10202C], encoded by crtW (Q15I90)
5. deoxyflexixanthin + a reduced unknown electron carrier + oxygen => flexixanthin + an oxidized unknown electron carrier + H2O (EC 1.14.15.24; RXN-19183)
   no enzyme is linked to this step in the database

Genes (5): crtC, cruF, crtD, crtYcd, crtW

Identifier: PWY-7947
Pathway class: C40 Carotenoid Biosynthesis
Expected taxonomic range: Bacteria
